# GABA-B receptor
Type: complex
Organism: Homo sapiens
Identifier: SIGNOR-C336
Members: GABBR2, GABBR1

Targets:
1. GABA-B receptor (complex) down-regulates Excitatory_synaptic_transmission (phenotype) (indirect). PMID 9872316
2. GABA-B receptor (complex) up-regulates the activity of GNAI1 by binding. PMID 30541966
3. GABA-B receptor (complex) up-regulates the activity of GNB/GNG (complex) by binding. PMID 20655485
4. GABA-B receptor (complex) up-regulates the activity of GNB5 by binding. PMID 30541966